MNXR182873: Glycerol acylhydrolase

Reaction: Triglyceride (MNXM732994) = Fatty acid (MNXM739622) + glycerol (MNXM89612)
Not balanced or not checked.
Compounds:
- Triglyceride (MNXM732994; seedM:cpd11677), C6H5O6*3, charge 0, SMILES [*]C(=O)OCC(COC([*])=O)OC([*])=O
- Fatty acid (MNXM739622; seedM:cpd19000), CHO2*, charge 0, SMILES [*]C(=O)O[H]
- glycerol (MNXM89612; chebi:17754), C3H8O3, charge 0, SMILES OCC(O)CO

The same reaction in each source database:
- ModelSEED rxn39292 (Glycerol acylhydrolase): Glycerol + Fatty acid = Triglyceride
